B4galt5 (MGI:MGI:1927169)
GO-CAM causal activity model. Organism: Mus musculus.

Annotated activities:
- B4galt5 has N-acetyllactosamine synthase activity [mutant phenotype: PMID 20417617]
- B4galt5 acts causally upstream of or within poly-N-acetyllactosamine biosynthetic process [mutant phenotype: PMID 20417617]